UDP-4-deoxy-4-formamido-beta-L-arabinose biosynthesis in Salmonella heidelberg (strain SL476)

Class: Nucleotide-sugar biosynthesis

Sub-pathway: UDP-4-deoxy-4-formamido-beta-L-arabinose from UDP-alpha-D-glucuronate
Step 1 of 3: Bifunctional polymyxin resistance protein ArnA, gene arnA (SeHA_C2539), UniProt B4TBG6, EC 2.1.2.13, 1.1.1.305
  UDP-alpha-D-glucuronate + NAD(+) = UDP-beta-L-threo-pentopyranos-4-ulose + CO2 + NADH [RHEA:24702]
  UDP-4-amino-4-deoxy-beta-L-arabinose + (6R)-10-formyltetrahydrofolate = UDP-4-deoxy-4-formamido-beta-L-arabinose + (6S)-5,6,7,8-tetrahydrofolate + H(+) [RHEA:24706]
  Evidence for the pathway: by sequence model
Step 2 of 3: UDP-4-amino-4-deoxy-L-arabinose--oxoglutarate aminotransferase, gene arnB (SeHA_C2537), UniProt B4TBG4, EC 2.6.1.87
  UDP-4-amino-4-deoxy-beta-L-arabinose + 2-oxoglutarate = UDP-beta-L-threo-pentopyranos-4-ulose + L-glutamate [RHEA:24710]
  Cofactors: pyridoxal 5'-phosphate
  Function: Catalyzes the conversion of UDP-4-keto-arabinose (UDP-Ara4O) to UDP-4-amino-4-deoxy-L-arabinose (UDP-L-Ara4N). The modified arabinose is attached to lipid A and is required for resistance to polymyxin and cationic antimicrobial peptides.
  Evidence for the pathway: by sequence model
Step 3 of 3: Bifunctional polymyxin resistance protein ArnA, gene arnA (SeHA_C2539), UniProt B4TBG6, EC 2.1.2.13, 1.1.1.305
  UDP-alpha-D-glucuronate + NAD(+) = UDP-beta-L-threo-pentopyranos-4-ulose + CO2 + NADH [RHEA:24702]
  UDP-4-amino-4-deoxy-beta-L-arabinose + (6R)-10-formyltetrahydrofolate = UDP-4-deoxy-4-formamido-beta-L-arabinose + (6S)-5,6,7,8-tetrahydrofolate + H(+) [RHEA:24706]
  Function: Bifunctional enzyme that catalyzes the oxidative decarboxylation of UDP-glucuronic acid (UDP-GlcUA) to UDP-4-keto-arabinose (UDP-Ara4O) and the addition of a formyl group to UDP-4-amino-4-deoxy-L-arabinose (UDP-L-Ara4N) to form UDP-L-4-formamido-arabinose (UDP-L-Ara4FN). The modified arabinose is attached to lipid A and is required for resistance to polymyxin and cationic antimicrobial peptides.
  Evidence for the pathway: by sequence model
